Benzylamines
Mus musculus, Comparative Toxicogenomics Database, MeSH D001596

Interactions in context:
- Benzylamines binds to and results in increased activity of AHR protein (PMID 11790108)
